Ortholog: intracellular multiplication protein IcmF
KEGG ortholog K12210
Symbol: icmF

Functional classification
  KEGG Orthology (KO) > Brite Hierarchies > Protein families: signaling and cellular processes > Secretion system
  Secretion system > Type IV secretion system > Icm/Dot secretion system protein

Cross-references
  COG: COG3523
  TC: 3.A.7.9.1
